Curated chemical-gene interactions, Comparative Toxicogenomics Database
Organism: organism not stated

Interactions in context:
- NQO1 protein results in increased abundance of the compound (PMID 26845733)
- [NQO1 protein results in increased metabolism of aristolochic acid I] which results in increased abundance of the compound (PMID 26845733)

Compound: 7-(deoxyadenosin-N(6)-yl)aristolactam I (MeSH C077580)
